Relations of Homo sapiens MIR29B1 in Comparative Toxicogenomics Database, through Pathway Commons

MIR29B1 is affected by 2,3,7,8-tetrachlorodibenzodioxine [PMID 30096437]; Silver [PMID 24974767, 26551752]; all-trans-retinoic acid [PMID 23284745]; benzo[a]pyrene [PMID 27901495]; birabresib [PMID 30076183]; hydrogen peroxide [PMID 26339600]; ochratoxin A [PMID 30559759]; paracetamol [PMID 29067470]; potassium bromate [PMID 30559759]; sodium arsenite [PMID 28972549, 29207610, 34032870].